farnesylcysteine salvage pathway (MetaCyc pathway)

4 reactions in ModelSEED biochemistry, ordered through shared intermediates.

1. NADP + 2-trans,6-trans-Farnesol <=> NADPH + H+ + 2-trans,6-trans-Farnesal
  2-trans,6-trans-farnesol:NADP+ 1-oxidoreductase, rxn02337; EC 1.1.1.216; dG'0 6.9 +/- 0.3 kcal/mol (eQuilibrator)
2. H2O + O2 + Farnesylcysteine => H2O2 + L-Cysteine + 2-trans,6-trans-Farnesal
  S-(2E,6E)-farnesyl-L-cysteine oxidase, rxn16406; EC 1.8.3.5, 1.8.3.6
3. CTP + 2-trans,6-trans-Farnesol <=> H+ + CDP + trans,trans-Farnesyl phosphate
  CTP:2-trans,6-trans-farnesol O-phosphotransferase, rxn16690; EC 2.7.1.-; dG'0 -4.1 +/- 0.8 kcal/mol (eQuilibrator)
4. CTP + trans,trans-Farnesyl phosphate <=> CDP + Farnesyldiphosphate
  CTP:farnesyl-phosphate phosphotransferase, rxn16691; EC 2.7.4.-, 2.7.4.32; dG'0 -0.1 +/- 1.5 kcal/mol (dGPredictor)

Classes: ; Polyprenyl Biosynthesis; Detoxification; Cofactor, Prosthetic Group, Electron Carrier, and Vitamin Biosynthesis